Type: synthetic organic

Targets:
1. MT1 receptor [MTNR1A] (antagonist; pKi 6.9; human; PMID 17907131)
2. MT2 receptor [MTNR1B] (antagonist; pKi 8.0; human; PMID 15293992)

Ligand: UCM 724